Type: peptide

Targets:
- AMY1 receptor [CALCR|RAMP1] (agonist, full agonist; pEC50 9.0-10.7; human; PMID 15692146, 14722252, 11033437, 24169554)
- AMY2 receptor [CALCR|RAMP2] (agonist, full agonist; pEC50 8.5-9.9; human; PMID 14722252, 11033437, 24169554)
- AMY3 receptor [CALCR|RAMP3] (agonist, full agonist; pEC50 8.6-10.8; human; PMID 15692146, 11033437, 24169554)
- CT receptor [CALCR] (agonist, full agonist; pEC50 7.0-9.5; human; PMID 15692146, 9487987, 11033437)

Ligand: amylin